MNXR156981: Exchange of 1-Docosatetraenoylglycerophosphocholine (Delta 7, 10, 13, 16), Sn1-Lpc (22:4)

Reaction: 1-Docosatetraenoylglycerophosphocholine (Delta 7, 10, 13, 16), Sn1-Lpc (22:4) (MNXM744815) [side 1] = 1-Docosatetraenoylglycerophosphocholine (Delta 7, 10, 13, 16), Sn1-Lpc (22:4) (MNXM744815) [side 2]
Mass and charge balanced. Transport between compartments.
Compounds:
- 1-Docosatetraenoylglycerophosphocholine (Delta 7, 10, 13, 16), Sn1-Lpc (22:4) (MNXM744815; biggM:pcholn224_hs), C30H55NO7P, charge 1, SMILES CCCCC/C=C/C/C=C/C/C=C/C/C=C/CCCCCC(=O)OC[C@@H](O)COP(=O)(O)OCC[N+](C)(C)C

The same reaction in each source database:
- BiGG EX_pcholn224_hs_e (Exchange of 1-Docosatetraenoylglycerophosphocholine (Delta 7, 10, 13, 16), Sn1-Lpc (22:4)): 1-Docosatetraenoylglycerophosphocholine (Delta 7, 10, 13, 16), Sn1-Lpc (22:4) [model boundary] = 1-Docosatetraenoylglycerophosphocholine (Delta 7, 10, 13, 16), Sn1-Lpc (22:4) [extracellular]
- BiGG PCHOLN224_HSt1e (Transport of 1-Docosatetraenoylglycerophosphocholine (Delta 7, 10, 13, 16), Sn1-Lpc (22:4), Vescicular): 1-Docosatetraenoylglycerophosphocholine (Delta 7, 10, 13, 16), Sn1-Lpc (22:4) [cytosol] = 1-Docosatetraenoylglycerophosphocholine (Delta 7, 10, 13, 16), Sn1-Lpc (22:4) [extracellular]
